Methyl tert-butyl ether: biotransformation pathway (enviPath, EAWAG-BBD)

Methyl tert-butyl ether (MTBE), an additive to gasoline, is used to replace other toxic components such as lead. This additive reduces the emissions of airborn toxics, carbon monoxide and volatile organic compounds. This compound was first used in the US in the 70`s, but since the 1990 Clean Air Act, its use has gone up immensely. It is now the second most produced chemical in the US with more than 24 billion pounds used per year. There are problems with the storage of MTBE; it is now the second most common contaminant of urban aquifers in the US. MTBE is becoming a problem in drinking water too, and the toxicity of MTBE is not very well known. Some studies show that, in humans exposed to high amounts of MTBE in drinking water, it might induce programmed cell death. While a number of microorganisms are known to metabolize MTBE, not much is known about the mechanism of degradation. The following pathway map is based primarily on [http://www.ncbi.nlm.nih.gov/pubmed/9361407|Steffan et al. (1997)], which examined the mechanism of MTBE degradation in Nocardia sp. ENV425. More recently, [http://www.ncbi.nlm.nih.gov/pubmed/12039730|Francois et al. (2002)] and [http://www.ncbi.nlm.nih.gov/pubmed/12570997|Smith et al. (2003)] have observed that Mycobacterium austroafricanum IFP 2012 and Mycobacterium vaccae JOB5 follow a slightly different pathway in the initial steps of MTBE degradation, converting MTBE to tert-butyl formate, which is then hydrolysed to tert-butyl alcohol and formate. The enzymes shown in these initial steps are those suggested by [http://www.ncbi.nlm.nih.gov/pubmed/12570997|Smith et al. (2003)]. [http://www.ncbi.nlm.nih.gov/pubmed/16622053|Ferreira et al. (2006)] reported the cloning and characterization of several genes from M. austroafricanum IFP 2012 involved in the lower portion of the MTBE pathway (from 2-methyl-2-hydroxy-1-propanol to 2-hydroxyisobutyrate). The exact route of 2-hydroisobutyrate metabolism is not certain; methacrylate, 2-propanol, and 2,3-dihydroxy-2-methyl propionate are all possible next products ([http://www.ncbi.nlm.nih.gov/pubmed/9361407|Steffan et al., 1997]). Wolinella succinogenes can anaerobically reduce methacrylate to isobutyrate ([http://www.ncbi.nlm.nih.gov/pubmed/11685377|Gross et al., 2001]). One strain of beta-Proteobacteria metabolizes MTBE producing tert-butyl alcohol (as above), 2-propanol, and acetone ([http://www.ncbi.nlm.nih.gov/pubmed/17304854|Zhong et al., 2006]).